# C1y-C1y:C8y+*-*+N4y:C1y+O2x-C1y+O2x; C8y-C8x:C1y-*:C8x+C8y-C8x+C8y; N4x-N4y:*-C1y:C8x+C8y-C8x+C8y
KEGG reaction class RC00830 (atom-type changes at the reaction centre, the different atoms and the matched atoms)

[Substrate-product pairs]
tRNA uridine / tRNA pseudouridine

[Reactions]
tRNA uridine <=> tRNA pseudouridine (R03020)
